3-Dehydroshikimate
KEGG compound C02637

Properties:
- Formula: C7H8O5
- Exact mass: 172.0372
- Mol weight: 172.14

Reactions:
- 3-Dehydroshikimate <=> 3,4-Dihydroxybenzoate + H2O (R01627, EC 4.2.1.118)
- Shikimate + NADP+ <=> 3-Dehydroshikimate + NADPH + H+ (R02413, EC 1.1.1.25, 1.1.1.282)
- Shikimate + PQQ <=> 3-Dehydroshikimate + PQQH2 (R02415, EC 1.1.5.8)
- 3-Dehydroquinate <=> 3-Dehydroshikimate + H2O (R03084, EC 4.2.1.10)
- Shikimate + NAD+ <=> 3-Dehydroshikimate + NADH + H+ (R06847, EC 1.1.1.24, 1.1.1.282)
- 3-Dehydroshikimate + NADP+ <=> 3,5-Dehydroshikimate + NADPH + H+ (R12885, EC 1.1.1.25)

Pathways:
- Phenylalanine, tyrosine and tryptophan biosynthesis (map00400)
- Biosynthesis of various siderophores (map00975)
- Biosynthesis of various plant secondary metabolites (map00999)
- Biosynthesis of plant secondary metabolites (map01060)
- Biosynthesis of phenylpropanoids (map01061)
- Biosynthesis of alkaloids derived from shikimate pathway (map01063)
- Metabolic pathways (map01100)
- Biosynthesis of secondary metabolites (map01110)
- Biosynthesis of amino acids (map01230)
- Biosynthesis of cofactors (map01240)

Modules:
- Shikimate pathway, phosphoenolpyruvate + erythrose-4P => chorismate (M00022)

Comment:
- formerly called "5-Dehydroshikimate" on old nomenclature system of numbering

Cross-references:
- PubChem: 5617
- KNApSAcK: C00019663
- PDB-CCD: 3DS[PDBj]
- NIKKAJI: J412.314J
